MNXR161323: Phospholipid: diacylglycerol acyltransferase (16:1(9Z)/20:5(5Z,8Z,11Z,14Z,17Z)/18:2(9Z,12Z))

Reaction: 1,2-Diacyl-sn-glycerol(16:1(9Z)/20:5(5Z,8Z,11Z,14Z,17Z)) (MNXM1091529) + Phosphatidylethanolamine(14:0/18:2(9Z,12Z)) (MNXM1093839) = Triacylglycerol (16:1(9Z)/20:5(5Z,8Z,11Z,14Z,17Z)/18:2(9Z,12Z)) (MNXM1094207) + 1-tetradecanoyl-sn-glycero-3-phosphoethanolamine (MNXM1369092)
Not balanced or not checked.
Compounds:
- 1,2-Diacyl-sn-glycerol(16:1(9Z)/20:5(5Z,8Z,11Z,14Z,17Z)) (MNXM1091529; biggM:12dgr1619Z205n3)
- Phosphatidylethanolamine(14:0/18:2(9Z,12Z)) (MNXM1093839; biggM:pe140182n6)
- Triacylglycerol (16:1(9Z)/20:5(5Z,8Z,11Z,14Z,17Z)/18:2(9Z,12Z)) (MNXM1094207; biggM:tag1619Z205n3182n6)
- 1-tetradecanoyl-sn-glycero-3-phosphoethanolamine (MNXM1369092; chebi:84299), C19H40NO7P, charge 0, SMILES CCCCCCCCCCCCCC(=O)OC[C@@H](O)COP(=O)([O-])OCC[NH3+]

The same reaction in each source database:
- BiGG PLDAGAT_HDE_EPA_LNA_PE_9_c (Phospholipid: diacylglycerol acyltransferase (16:1(9Z)/20:5(5Z,8Z,11Z,14Z,17Z)/18:2(9Z,12Z))): 1-Acyl-sn-glycero-3-phosphoethanolamine (n-C14:0) + Triacylglycerol (16:1(9Z)/20:5(5Z,8Z,11Z,14Z,17Z)/18:2(9Z,12Z)) = 1,2-Diacyl-sn-glycerol(16:1(9Z)/20:5(5Z,8Z,11Z,14Z,17Z)) + Phosphatidylethanolamine(14:0/18:2(9Z,12Z))
